# Atg5 (autophagy related 5)

Organism: Mus musculus
Source: PhosphoSitePlus regulatory sites

Modified sites with a known effect (2):
- T75 phosphorylation: IWFEYEGtPLKWHYP | process: autophagy, inhibited | PMID 23059785
- K118 ubiquitylation: DLLHCPSkDAVEAHF | function: protein degradation; ubiquitination | process: autophagy, induced | note: USP22  promotes  the  degradation  of  NLRP3  via  ATG5-mediated  autophagy | PMID 35900990

Protein type: Apoptosis; Autophagy; Ubiquitin conjugating system
UniProt: Q99J83
